Organism: Maridesulfovibrio salexigens (strain ATCC 14822 / DSM 2638 / NCIMB 8403 / VKM B-1763) (Desulfovibrio salexigens)

Member: GTP 3',8-cyclase, gene moaA (Desal_2879), UniProt C6C060, EC 4.1.99.22
  GTP + AH2 + S-adenosyl-L-methionine = (8S)-3',8-cyclo-7,8-dihydroguanosine 5'-triphosphate + 5'-deoxyadenosine + L-methionine + A + H(+) [RHEA:49576]
  Cofactors: [4Fe-4S] cluster
  Evidence for the pathway: by sequence model

Pathway: molybdopterin biosynthesis (cofactor biosynthesis) in Maridesulfovibrio salexigens (strain ATCC 14822 / DSM 2638 / NCIMB 8403 / VKM B-1763) (Desulfovibrio salexigens).
